Curated chemical-gene interactions, Comparative Toxicogenomics Database
Organism: Homo sapiens

Interactions in context:
- LIPG protein results in increased hydrolysis of the compound (PMID 15953354)

Compound: 1-O-hexadecyl-2-arachidonyl-sn-glycero-3-phosphocholine (MeSH C043051)
